# LexA regulon

Organism: Serratia proteamaculans 568
Source: RegPrecise 3
Regulator type: Transcription factor
Regulation mode: repressor
Size: 18 genes in 16 operons
Method: comparative genomics reconstruction; positions are relative to the first gene's start codon

Regulated operons:
Operon uvrD
  Site: CTCTGTATAAATTCCCAGTG at -56 (score 4.4)
  uvrD (Spro_0186): ATP-dependent DNA helicase II
Operon recA-recX
  Site: TACTGTATGACCATACAGTA at -100 (score 5.8)
  recA (Spro_0841): Recombinase A
  recX (Spro_0842): regulatory protein RecX
Operon sulA
  Site: TACTGTATAAACATACAGTG at -41 (score 5.9)
  sulA (Spro_1755): Cell division inhibitor sulA
Operon dinB
  Site: GCCTGTATATTTATACAGTA at -35 (score 5.7)
  dinB (Spro_0962): DNA polymerase IV (EC 2.7.7.7)
Operon lexA
  Sites: ACCTGTATATACTCACAGCA at -47 (score 5); GACTGTATAAACAAACAGGG at -26 (score 5.2)
  lexA (Spro_4460): LexA repressor
Operon ftsK
  Site: TCCTGTTTATTCATACAGTT at -85 (score 5.7)
  ftsK (Spro_1683): DNA translocase FtsK
Operon ydjM
  Site: TACTGGATAAATTAACAGTT at -39 (score 5.4)
  ydjM (Spro_2124): membrane-bound metal-dependent hydrolase
Operon recN
  Sites: TACTGTATATAAAACCAGTC at -68 (score 5.5); TACTGTATGAAACCACAGTT at -46 (score 5); TTATGTATTTATACACAGGA at -28 (score 4.5)
  recN (Spro_3686): DNA repair protein RecN
Operon uvrB
  Site: AGCTGGTTTTATATCCAGTA at -130 (score 5.3)
  uvrB (Spro_1317): Excinuclease ABC subunit B
Operon dinI
  Site: AACTGTATAAATATCCAGTA at -39 (score 6)
  dinI (Spro_1895): DNA damage-inducible protein
Operon ruvA-ruvB
  Site: GGCTGGATATTCATCCAGCC at -91 (score 4.6)
  ruvA (Spro_2777): Holliday junction helicase subunit A
  ruvB (Spro_2776): Holliday junction DNA helicase B
Operon yebG
  Site: TACTGTATAAAAATACAGTA at -44 (score 6.1)
  yebG (Spro_2803): SOS regulon DNA damage-inducible protein
Operon tag
  Site: TACTGTAAATAAACACAGCA at -34 (score 5.3)
  tag (Spro_0064): DNA-3-methyladenine glycosylase I
Operon ssb
  Site: ACCTGAATGAATATCCAGTA at -157 (score 5.2)
  ssb (Spro_4439): single-strand binding protein
Operon uvrA
  Site: TACTGGATATTCATTCAGGT at -140 (score 5.2)
  uvrA (Spro_4440): excinuclease ABC subunit A
Operon rmuC
  Site: GACTGGACATCCATACAGCA at -86 (score 4.8)
  rmuC (Spro_0247): DNA recombination protein RmuC

Biological process: SOS response
Effector: DNA damage
Regulator family: LexA
Regulator locus tag: Spro_4460
Regulog: LexA - Enterobacteriales
